SUCO (chromosome 1 open reading frame 9)
Signalling relations curated in SPIKE. Organism: Homo sapiens.

- Interacts with: PSTPIP1 (Y2H) [PMID 17145710, 17353931]